One subsystem of iCHOv1_DG44, a genome-scale metabolic model of Cricetulus griseus: 13 reactions and 4 genes.
The model file names no subsystems; reactions are grouped by the subsystem or pathway that their identifiers have in BiGG, VMH, KEGG or MetaCyc, so a group may be only a fragment of its pathway.

1. L-Glutamate 5-semialdehyde:NAD+ oxidoreductase Arginine and proline metabolism EC:1.5.1.12, EC 1.2.1.88
   L-Glutamate 5-semialdehyde + H2O + Nicotinamide adenine dinucleotide -> L-Glutamate + 2 H+ + Nicotinamide adenine dinucleotide - reduced  (mitochondria)
   Genes: Aldh4a1

2. RE0688
   H2O + O2 + Spermine -> Spermine monoaldehyde + Hydrogen peroxide + Ammonium  (extracellular space)
   Genes: LOC100771382

3. RE0827
   Spermine monoaldehyde + H2O + O2 -> Spermine dialdehyde + Hydrogen peroxide + Ammonium  (extracellular space)
   Genes: LOC100771382

4. RE0689
   H2O + O2 + Spermidine -> Spermidine monoaldehyde 2 + Hydrogen peroxide + Ammonium  (extracellular space)
   Genes: LOC100771382

5. RE0690
   Spermidine monoaldehyde 2 + H2O + O2 -> Spermidine dialdehyde + Hydrogen peroxide + Ammonium  (extracellular space)
   Genes: LOC100771382

6. RE0828
   H2O + O2 + Spermidine -> Spermidine monoaldehyde 1 + Hydrogen peroxide + Ammonium  (extracellular space)
   Genes: LOC100771382

7. RE3367
   Spermidine monoaldehyde 1 + H2O + O2 -> Spermidine dialdehyde + Hydrogen peroxide + Ammonium  (extracellular space)
   Genes: LOC100771382

8. ATP Creatine kinase, EC 2.7.3.2
   ATP + Creatine cytosol <-> ADP + H+ + Phosphocreatine  (mitochondria)
   Genes: Ckmt2 or Ckmt1b

9. L-Glutamine:pyruvate aminotransferase Glutamate metabolism EC:2.6.1.15
   L-Glutamine + Pyruvate -> 2-oxoglutaramate + L-Alanine  (cytosol)

10. L-Glutamine:pyruvate aminotransferase Glutamate metabolism EC:2.6.1.15
   L-Glutamine + Pyruvate -> 2-oxoglutaramate + L-Alanine  (mitochondria)

11. RE0691, EC 2.6.1.82
   4-Aminobutanal <-> 1-pyrrolinium + H2O  (cytosol)

12. Deoxyhypusine Synthase
   N-[(E)-4-ammoniobutylidene]propane-1,3-diaminium <-> 1 3 Diaminopropane + 1-pyrrolinium  (cytosol)

13. Deoxyhypusine Synthase, EC 2.5.1.46
   Nicotinamide adenine dinucleotide + Spermidine <-> N-[(E)-4-ammoniobutylidene]propane-1,3-diaminium + H+ + Nicotinamide adenine dinucleotide - reduced  (cytosol)

Subsystem: UREA CYCLE